Organism: Arabidopsis thaliana
Source: AGRIS AtRegNet

Targets (2):
- KNAT7 (AT1G62990), homeobox knotted-like protein: direct, Taylor-Teeples et al. 2014, PMID 25533953
- IRX9 (AT2G37090), Nucleotide-diphospho-sugar transferases superfamily protein: direct, Taylor-Teeples et al. 2014, PMID 25533953

Regulon: DEAR3 regulon
Regulator gene: AT2G23340, DREB and EAR motif protein 3
